Complex: MRIP-MBS complex
Species: Homo sapiens
Database: CORUM
Functions: protein binding
Purification: pull down
Reference: PMID 14506264

Subunits (2):
- MPRIP (myosin phosphatase Rho interacting protein): Myosin phosphatase Rho-interacting protein
- PPP1R12A (protein phosphatase 1 regulatory subunit 12A): Protein phosphatase 1 regulatory subunit 12A
